Located
Organism: Homo sapiens
Source: UniProt tissue, tissue

Members (12):
1. AMBN, BMAL2, COL16A1, CRTC1, DAG1, MARCHF1, MYNN, NEB, SLC22A11, SLC29A4, SORBS2, TMPRSS11D